Data on one enzyme class from the literature (BRENDA) (part 4 of 4)

Molecular weight:
- Stokes radius determination; Vaccinia virus [Martin 1975a]
- components of the mRNA capping enzyme; Vaccinia virus [Guo 1990]
- mutants; Vaccinia virus [Cong 1992]
- 120000-129000 Da (gel filtration, sucrose density gradient centrifugation); Vaccinia virus [Martin 1975a]
- 120000-129000 Da (glycerol gradient centrifugation); Vaccinia virus [Monroy 1978]
- 30000 Da (SDS-PAGE); Dengue virus [Dong 2010]
- 31000 Da (1 * 31000 + 1 * 95000, SDS-PAGE); Vaccinia virus [Cong 1992]
- 33000 Da (small subunit of mRNA capping enzyme , gel filtration, SDS-PAGE); Vaccinia virus [Guo 1990, Higman 1994]
- 39000 Da (x * 39000, SDS-PAGE of His-tagged TbCmt1); Trypanosoma brucei [Hall 2006]
- 40000 Da (1 * 40000, SDS-PAGE); Encephalitozoon cuniculi [Hausmann 2005]
- 47000 Da (Western blot); Xenopus laevis [Yokoska 2000]
- 49000 Da (gel filtration); Saccharomyces cerevisiae [Locht 1983]
- 56000 Da (gel filtration, sucrose density gradient centrifugation); Homo sapiens [Ensinger 1976]
- 58660-60000 Da (DNA sequence determination, western blot); Xenopus laevis [Yokoska 2000]
- 68820-70000 Da (DNA sequence determination, western blot); Xenopus laevis [Yokoska 2000]
- 95000 Da (1 * 31000 + 1 * 95000, SDS-PAGE); Vaccinia virus [Cong 1992]
- 97000 Da (large subunit of mRNA capping enzyme, gel filtration, SDS-PAGE); Vaccinia virus [Guo 1990, Higman 1994]

pH optimum:
- 6; Dengue virus [Dong 2010]
- 7; Saccharomyces cerevisiae [Locht 1983]
- 7.2-7.8; Homo sapiens [Ensinger 1976]
- 7.5; Encephalitozoon cuniculi [Hausmann 2005]
- 7.5 (assay at); bluetongue virus, Vaccinia virus, bamboo mosaic virus [Ramadevi 1998, Mao 1994, Mao 1996, Li 2001]
- 7.8 (assay at); Vaccinia virus, Neurospora crassa [Pugh 1982, Martin 1975a, Martin 1976, Germershausen 1978]
- 8 (assay at); Vaccinia virus, Homo sapiens, Saccharomyces cerevisiae [Higman 1992, Higman 1994, Tsukamoto 1998]

pH range:
- 5-8 (half-maximal activity at pH 5.0, unstable above pH 8.0); Saccharomyces cerevisiae [Locht 1983]
- 6-7.5 (methyl transfer by Ecm1 declines sharply below pH 6.0); Encephalitozoon cuniculi [Hausmann 2005]

Temperature optimum:
- 30 °C (around); Saccharomyces cerevisiae [Locht 1983]
- 30 °C (assay at); Semliki forest virus, bluetongue virus, bamboo mosaic virus [Cross 1983, Ramadevi 1998, Li 2001]
- 37 °C (assay at); Vaccinia virus, Neurospora crassa, Mus musculus, Homo sapiens, Saccharomyces cerevisiae [Pugh 1982, Martin 1975a, Martin 1975b, Ensinger 1975, Cong 1992, Higman 1992, Martin 1976, Germershausen 1978, Goswami 1982, Higman 1994, Mao 1994, Tsukamoto 1998, Mao 1996]

Temperature range:
- 25-37 °C; Encephalitozoon cuniculi [Zheng 2006]

pH stability:
- 4.5 (inactivation after 16 h at 0°C); Vaccinia virus [Monroy 1978]
- 7.5 (16 h stable at 0°C); Vaccinia virus [Monroy 1978]

Stability:
- cardiolipin, phosphatidylglycerol, and phosphatidylserine; bluetongue virus [Ramadevi 1998]
- expression and enzyme activity stable for 3 h in infected BHK cells; Semliki forest virus [Cross 1983]
- gel electrophoresis inactivates; Vaccinia virus [Monroy 1978]
- small and large subunit of the mRNA capping enzyme are not stable and active when isolated, respectively; Vaccinia virus [Guo 1990]

Storage:
- -20°C, in 10% v/v glycerol, at least several months; Neurospora crassa [Germershausen 1978]
- -20°C, Tris buffer, pH 7.5, 50% glycerol; Homo sapiens [Peyrane 2007]
- -80 °C, Tris-HCl buffer, pH 7.5, 10% glycerol; Encephalitozoon cuniculi [Hausmann 2005]
- -80°C, several months; Homo sapiens, Saccharomyces cerevisiae [Ensinger 1976, Locht 1983]
- 0°C, 16 h at pH 7.5; Vaccinia virus [Monroy 1978]
- 4°C or -20°C, several months, stable; Vaccinia virus [Martin 1975a]
- 4°C, t1/2: less than 36 h; Homo sapiens [Ensinger 1976]

Crystal structure:
- 6.5 mg/ml purified native or selenomethionine-labeled, or Hg-labeled enzyme in complex with S-adenosyl-L-methionine, S-adenosyl-L-homocysteine, or the cap guanylate plus S-adenosyl-L-homocysteine, in 20 mM Tris-HCl, pH 8.0, 220 mM NaCl, vapour diffusion against a well solution of 1.2 M sodium potassium tartrate, 50 mM bis(2-hydroxyethyl)amino-tris(hydroxymethyl)methane, pH 6.0-6.2, and 20 mM DTT, X-ray diffraction structure determination and analysis at 2.0-2.7 A resolution, modeling; Encephalitozoon cuniculi [Fabrega 2004]
- Ecm1-aza-S-adenosyl-L-methionine binary complex, by vapor diffusion, reveals that the inhibitor occupies the same site as S-adenosyl-L-methionine; Encephalitozoon cuniculi [Hausmann 2005]
- Ecm1-sinefungin binary complex, by vapor diffusion, to 2.6 A resolution; Encephalitozoon cuniculi [Zheng 2006]
- structure-function relationships of the N7-MTase. The ExoN domain is closely involved in the activity of the N7-MTase. Two of the 12 critical residues essential for the N7-MTase are located at the N terminus of the core ExoN domain, reinforcing a role of the ExoN domain in the N7-MTase activity of nsp14. The other 10 critical residues are distributed throughout the N7-MTase domain but localized mainly in the S-adenosyl-L-methionine-binding pocket; Severe acute respiratory syndrome-related coronavirus [Chen 2013]

Cloning:
- 2 carboxyl-truncated versions of the large subunit of the mRNA capping enzyme, expression in Escherichia coli; Vaccinia virus [Cong 1992, Guo 1990]
- as a His6-Smt3 fusion protein in Escherichia coli BL21(DE3) CodonPlus RIL using a pET-based pSmt3-TOPO vector; Saccharomyces cerevisiae [Zheng 2006]
- coexpression of genes D1 and D12 from 1 plasmid; Vaccinia virus [Guo 1990]
- complementation of knock-down HeLa S3 cells with enzymatically active N-truncated enzyme comprising residues 120-476 and being located at the nucleus, no complementation of knock-down HeLa S3 cells with enzymatically active N-truncated enzyme comprising residues 144-476 and being loacetd mainly in the cytoplasm, truncated enzymes are expresss in fusion with GFP; Homo sapiens [Shafer 2005]
- D1 fragment, amino acids 498 to 844; Vaccinia virus [Higman 1994, Mao 1996]
- D1 fragment, amino acids 520-844; Vaccinia virus [Mao 1994]
- expressed in Escherichia coli Rosetta (DE3) cells; Chikungunya virus [Kaur 2018]
- expressed in Escherichia coli T7 cells; Sudan ebolavirus [Martin 2018]
- expressed in HEK-293 cells and Escherichia coli; Homo sapiens [Trotman 2017]
- expressed in Saccharomyces cerevisiae strains YBS40, YBS2, and YBS20; Severe acute respiratory syndrome-related coronavirus [Chen 2009]
- expression in Escherichia coli; Semliki forest virus [Ahola 1999]
- expression in Escherichia coli, His-tagged; Xenopus laevis [Yokoska 2000]
- expression in Escherichia coli, His-tagged, amino acid sequence analysis; Xenopus laevis [Yokoska 2000]
- expression in Saccharomyces cerevisiae, His-tagged, amino acid sequence analysis; Saccharomyces cerevisiae [Tsukamoto 1998]
- expression of 2 different variants, each with and without His-tag, in Escherichia coli, amino acid sequence analysis; Homo sapiens [Tsukamoto 1998]
- expression of D1 fragment mutants in Escherichia coli; Vaccinia virus [Mao 1996]
- expression of full length and 2 truncated genes in Saccharomyces cerevisiae and Escherichia coli, location of methyltransferase activity; bamboo mosaic virus [Li 2001]
- expression of full length enzyme and truncated enzyme in yeast and in HeLa cells, His-tagged, as GFP-fusion protein, or cMyc-tagged; Homo sapiens [Wen 2000]
- expression of N-terminally His6-tagged enzyme, residues 1-298, as Smt3-fusion protein in Escherichia coli strain BL21(DE3) or strain B834DE3, expression of wild-type and mutant alleles under control of a yeast promotor in a Saccharomyces cerevisiae abd1DELTA null mutant strain; Encephalitozoon cuniculi [Fabrega 2004]
- expression of VP4 protein in Spodoptera frugiperda cells; bluetongue virus [Ramadevi 1998]
- His6-tagged proteins are expressed in Escherichia coli BL21(DE3) cells and in Saccharomyces cerevisiae strain YBS40; Vaccinia virus [Zheng 2008b]
- in vitro transcription and translation in presence of liposomes, enzyme is attached to the liposomes surface; Semliki forest virus [Ahola 1999]
- individual and coexpression of His-tagged D1 large subunit fragment, being the methyltransferase domain of the enzyme, and of D12 small subunit in Escherichia coli; Vaccinia virus [Higman 1994, Mao 1994, Mao 1996]
- inserted into vector pET16b and transformed into Escherichia coli BL21(DE3), yeast strain YBS40 transformed with CEN TRP1 plasmids containing the wild-type and mutant alleles of ECM1; Encephalitozoon cuniculi [Hausmann 2005]
- into vector pDest14 and transformed into Escherichia coli Rosetta(DE3) cells; Homo sapiens [Peyrane 2007]
- TbCmt1 inserted into an inducible T7 RNA polymerase-based pET vector and introduced into Escherichia coli BL21(DE3)Gold; Trypanosoma brucei [Hall 2006]
- the MTase domain, representing the N-terminal 272 amino acids of DENV-4 NS5 is cloned and purified; Dengue virus [Dong 2010]
- vaccinia virus genes D1 and D12 encoding the large and the small subunit of the mRNA capping enzyme, respectively, individual overexpression in Escherichia coli BL21; Vaccinia virus [Cong 1992, Higman 1992, Guo 1990]
- wild-type or mutant vD12, into the pRS413T vector, expressed in Saccharomyces cerevisiae strain YBS40; Vaccinia virus [Schwer 2006]
- yeast strain YBS40 transformed with CEN TRP1 plasmids containing the wild-type and mutant alleles of ECM1, the pET16-Ecm1 plasmids introduced into Escherichia coli BL21(DE3); Encephalitozoon cuniculi [Zheng 2006]

Purification:
- by immobilized-metal-affinity chromatography; Homo sapiens [Peyrane 2007]
- by nickel-affinity chromatography; Encephalitozoon cuniculi [Hausmann 2005]
- Co-NTA resin column chromatography; Sudan ebolavirus [Martin 2018]
- co-purifies with mRNA-guanylyltransferase; Vaccinia virus [Martin 1975a, Monroy 1978]
- DNA-agarose affinity chromatography; Homo sapiens, Neurospora crassa [Ensinger 1976, Germershausen 1978]
- enzyme and truncated mutants recombinant from Saccharomyces cerevisiae; bamboo mosaic virus [Li 2001]
- from infected HeLa cells; Vaccinia virus [Martin 1976]
- His6-Smt3-Abd1 by nickel-nitrilotriacetic acid fast flow column chromatography, Abd1 free of the tag by gel filtration, to homogeneity; Saccharomyces cerevisiae [Zheng 2006]
- methyltransferase domain, and small subunit of mRNA capping enzyme, recombinant from E. coli; Vaccinia virus [Higman 1994, Mao 1994]
- Ni-NTA column chromatography; Chikungunya virus [Kaur 2018]
- Ni2+-NTA agarose column chromatography; Vaccinia virus [Zheng 2008b]
- recombinant Ecm1 mutant proteins, by nickel-agarose chromatography; Encephalitozoon cuniculi [Zheng 2006]
- recombinant from E. coli and recombinant from in vitro transcription and translation; Semliki forest virus [Ahola 1999]
- recombinant from Spodoptera frugiperda cells; bluetongue virus [Ramadevi 1998]
- recombinant N-terminally His6-tagged enzyme as Smt3-fusion protein from Escherichia coli strain BL21(DE3), removal of His-Smt3 tag by specific protease Ulp1, purification by metal affinity chromatography and gel filtration; Encephalitozoon cuniculi [Fabrega 2004]
- small and large subunit of mRNA capping enzyme , recombinant from E. coli; Vaccinia virus [Higman 1992, Guo 1990]
- TbCmt1 protein purified from soluble extract by nickel-agarose, followed by phosphocellulose chromatography; Trypanosoma brucei [Hall 2006]

Application:
- analysis (cap methylation is a principal target of the antifungal activity of sinefungin); Encephalitozoon cuniculi [Zheng 2006]
- analysis (second Trypanosoma brucei RNA (guanine N-7) cap methyltransferase, named TbCgm1, TbCmt1 is homologous with TbCgm1, consisting of a C-terminal (guanine N-7) methyltransferase domain and an N-terminal guanylyltransferase domain, which contains signature motifs found in the nucleotidyl transferase superfamily); Trypanosoma brucei [Hall 2006]
- analysis (yeast-based system for identifying and screening inhibitors against coronavirus N7-MTase using both 96-well and 384-well microtiter plates. Sinefungin effectively suppressed N7-MTase in the yeast system. The results validate the yeast assay system for inhibitor screening yet also demonstrate the difference between cell-based and in vitro biochemical assays. The yeast system is applied to the screening of 3000 natural product extracts); Severe acute respiratory syndrome-related coronavirus [Sun 2014]
- analysis enzyme is composed of catalytic vD1 (498–844) and stimulatory vD12 subunits, yeast is a powerful system for suppressor analysis of interacting poxvirus proteins, screen of amino acids in vD1-C, at which mutations restore methyltransferase function in conjunction with defective vD12 proteins, reference to the crystal structure of the microsporidian cap methyltransferase suggests that distinct functional classes of suppressors are selected; Vaccinia virus [Schwer 2006]
- drug development (cap methylation is a principal target of the antifungal activity of sinefungin); Saccharomyces cerevisiae [Zheng 2006]
- medicine (the enzyme is a therapeutic target in breast cancer); Homo sapiens [Dunn 2019]
- synthesis (combination of chemical synthesis and enzymatic methylation in order to produce large amounts of RNA oligonucleotides carrying a cap-0 or cap-1. Short RNAs are synthesized on solid support by the phosphoramidite 2'-O-pivaloyloxymethyl chemistry. The cap structure is then coupled by the addition of GDP after phosphorylation of the terminal 5'-OH and activation by imidazole. GpppN-RNAs or GpppN2'-Om-RNAs are purified before the N7-methyl group is added using the human (guanine-N7)-methyl transferase to yield 7mGpppN-RNAs (cap-0) or 7mGpppN29-Om-RNAs (cap-1)); Homo sapiens [Thillier 2012]

Temperature Range [°C]:
- 19 37; Vaccinia virus [Schwer 2006]

Enzyme: EC 2.1.1.56: mRNA (guanine-N7)-methyltransferase.
Names used:
- (guanine-N7)-methyltransferase; Homo sapiens, Severe acute respiratory syndrome-related coronavirus [Peyrane 2007, Chen 2009]
- Abd1; Saccharomyces cerevisiae [Zheng 2006]
- alphavirus capping enzyme; Chikungunya virus [Kaur 2018]
- cap methyltransferase; Vaccinia virus, Homo sapiens [Zheng 2008b, Trotman 2017]
- cap N7-MTase; Homo sapiens, Severe acute respiratory syndrome-related coronavirus [Aouadi 2017]
- cap N7MTase; Homo sapiens [Peyrane 2007]
- cap-methyltransferase; Homo sapiens, Severe acute respiratory syndrome-related coronavirus [Aouadi 2017]
- DENV methyltransferase; Dengue virus [Dong 2010]
- DENV-4 NS5; Dengue virus [Dong 2010]
- Ecm1; Encephalitozoon cuniculi [Hausmann 2005, Zheng 2006]
- guanine-N-7 methyltransferase; vesicular stomatitis virus [Zhang 2010]
- guanine-N7 methyltransferase; Vaccinia virus, Dengue virus, Wesselsbron virus [Schwer 2006, Milani 2009]
- guanosine-7-methyltransferase; Chikungunya virus [Kaur 2018]
- methyltransferase domain of Sudan ebolavirus L protein; Sudan ebolavirus [Martin 2018]
- mRNA cap (guanine N-7) methyltransferase; Encephalitozoon cuniculi [Hausmann 2005]
- mRNA cap (guanine N-7) methyltransferase (part of the NS5 protein); Dengue virus [Selisko 2010]
- mRNA cap (guanine N-7) MTase (part of the NS5 protein); Dengue virus [Selisko 2010]
- mRNA cap (guanine-N7) methyltransferase; Encephalitozoon cuniculi, Saccharomyces cerevisiae, Vaccinia virus [Fabrega 2004, Zheng 2006, Zheng 2008a]
- mRNA cap methyltransferase; Homo sapiens [Shafer 2005, Bueren-Calabuig 2019, Dunn 2019]
- mRNA guanosine cap by RNA guanine-7-methyltransferase; Homo sapiens [Cowling 2009]
- MTase+CTD; Sudan ebolavirus [Martin 2018]
- N-7-MTase; Dengue virus [Chung 2010]
- N7 methyltransferase; Dengue virus, Wesselsbron virus [Milani 2009]
- N7 MTase; Dengue virus, Wesselsbron virus, West Nile virus [Milani 2009, Dong 2008]
- N7-methyltransferase; Murine hepatitis virus [Case 2016]
- N7-MTase; Severe acute respiratory syndrome-related coronavirus, Murine hepatitis virus [Chen 2009, Sun 2014, Case 2016]
- non-structural protein 1; Chikungunya virus [Kaur 2018]
- nonstructural protein 14; Severe acute respiratory syndrome-related coronavirus [Chen 2009]
- nonstructural protein 5 methyltransferase; Dengue virus [Selisko 2010]
- NS5 (the nonstrucutural protein NS5 has dual functions as both an N7 methyltransferase and a nucleoside 2'-O methyltransferase); West Nile virus [Dong 2008]
- NS5MTase (the protein contains mRNA cap (guanine N-7) methyltransferase and (nucleoside-2'O)-methyltransferase activities); Dengue virus [Selisko 2010]
- nsp 14; Severe acute respiratory syndrome-related coronavirus [Chen 2009]
- nsP1 methyltransferase; Chikungunya virus [Kaur 2018]
- nsP1 MTase; Chikungunya virus [Kaur 2018]
- nsp14; Severe acute respiratory syndrome-related coronavirus, Murine hepatitis virus [Aouadi 2017, Case 2016]
- RNA (guanine-N7) methyltransferase; Vaccinia virus [Zheng 2008b]
- RNA cap (guanine N-7) methyltransferase; Trypanosoma brucei [Hall 2006]
- RNA guanine-7 methyltransferase; Homo sapiens [Trotman 2017, Dunn 2019]
- RNA guanine-7-methyltransferase; Homo sapiens [Cowling 2009]
- RNA guanine-methyltransferase; West Nile virus [Dong 2008]
- RNA guanine-N7 methyltransferase; Homo sapiens [Bueren-Calabuig 2019]
- RNA N7-MTase; Homo sapiens, Severe acute respiratory syndrome-related coronavirus [Aouadi 2017]
- RNMT; Homo sapiens [Cowling 2009, Thillier 2012, Aouadi 2017, Trotman 2017, Bueren-Calabuig 2019, Dunn 2019]
- TbCgm1; Trypanosoma brucei [Hall 2006]
- TbCmt1; Trypanosoma brucei [Hall 2006]

References:
[Pugh 1982] Pugh, C.S.G.; Borchardt, R.T. Effects of S-adenosylhomocysteine analogues on vaccinia viral messenger ribonucleic acid synthesis and methylation (1982), Biochemistry, 21, 1535-1541.
[Cross 1983] Cross, R.K. Identification of a unique guanine-7-methyltransferase in Semliki Forest virus (SFV) infected cell extracts (1983), Virology, 130, 452-463.
[Martin 1975a] Martin, S.A.; Paoletti, E.; Moss, B. Purification of mRNA guanylyltransferase and mRNA (guanine-7-) methyltransferase from vaccinia virions (1975), J. Biol. Chem., 250, 9322-9329.
[Martin 1975b] Martin, S.A.; Moss, B. Modification of RNA by mRNA guanylyltransferase and mRNA (guanine-7-)methyltransferase from vaccinia virions (1975), J. Biol. Chem., 250, 9330-9335.
[Ensinger 1975] Ensinger, M.J.; Martin, S.A.; Paoletti, E.; Moss, B. Modification of the 5-terminus of mRNA by soluble guanylyl and methyl transferases from vaccinia virus (1975), Proc. Natl. Acad. Sci. USA, 72, 2525-2529.
[Cong 1992] Cong, P.; Shuman, S. Methyltransferase and subunit association domains of vaccinia virus mRNA capping enzyme (1992), J. Biol. Chem., 267, 16424-16429.
[Higman 1992] Higman, M.A.; Bourgeois, N.; Niles, E.G. The vaccinia virus mRNA (guanine-N7-)-methyltransferase requires both subunits of the mRNA capping enzyme for activity (1992), J. Biol. Chem., 267, 16430-16437.
[Ensinger 1976] Ensinger, M.J.; Moss, B. Modification of the 5 terminus of mRNA by an RNA (guanine-7-)-methyltransferase from HeLa cells (1976), J. Biol. Chem., 251, 5283-5291.
[Martin 1976] Martin, S.A.; Moss, B. mRNA guanylyltransferase and mRNA (guanine-7-)-methyltransferase from vaccinia virions. Donor and acceptor substrate specificites (1976), J. Biol. Chem., 251, 7313-7321.
[Germershausen 1978] Germershausen, J.; Goodman, D.; Somberg, E.W. 5 Cap methylation of homologous poly A(+) RNA by a RNA (guanine-7) methyltransferase from Neurospora crassa (1978), Biochem. Biophys. Res. Commun., 82, 871-878.
[Goswami 1982] Goswami, B.B.; Crea, R.; Van Boom, J.H.; Sharma, O.K. 2-5-Linked oligo(adenylic acid) and its analogs. A new class of inhibitors of mRNA methylation (1982), J. Biol. Chem., 257, 6867-6870.
[Locht 1983] Locht, C.; Beaudart, J.L.; Delcour, J. Partial purification and characterization of mRNA (guanine-7-) methyltransferase from the yeast Saccharomyces cerevisiae (1983), Eur. J. Biochem., 134, 117-121.
[Guo 1990] Guo, P.; Moss, B. Interaction and mutual stabilization of the two subunits of vaccinia virus mRNA capping enzyme coexpressed in Escherichia coli (1990), Proc. Natl. Acad. Sci. USA, 87, 4023-4027.
[Monroy 1978] Monroy, G.; Spencer, E.; Hurwitz, J. Purification of mRNA guanylyltransferase from vaccinia virions (1978), J. Biol. Chem., 253, 4481-4489.
[Ramadevi 1998] Ramadevi, N.; Burroughs, N.J.; Mertens, P.P.C.; Jones, I.M. Capping and methylation of mRNA by purified recombinant VP4 protein of bluetongue virus (1998), Proc. Natl. Acad. Sci. USA, 95, 13537-13542.
[Ahola 1999] Ahola, T.; Lampio, A.; Auvinen, P.; Kaariainen, L. Semliki forest virus mRNA capping enzyme requires association with anionic membrane phospholipids for activity (1999), EMBO J., 18, 3164-3172.
[Higman 1994] Higman, M.A.; Christen, L.A.; Niles, E.G. The mRNA (guanine-7-)methyltransferase domain of the vaccinia virus mRNA capping enzyme. Expression in Escherichia coli and structural and kinetic comparison to the intact capping enzyme (1994), J. Biol. Chem., 269, 14974-14981.
[Mao 1994] Mao, X.; Shuman, S. Intrinsic RNA (guanine-7) methyltransferase activity of the vaccinia virus capping enzyme D1 subunit is stimulated by the D12 subunit. Identification of amino acid residues in the D1 protein required for subunit association and methyl group transfer (1994), J. Biol. Chem., 269, 24472-24479.
[Tsukamoto 1998] Tsukamoto, T.; Shibagaki, Y.; Niikura, Y.; Mizumoto, K. Cloning and characterization of three human cDNAs encoding mRNA (guanine-7-)-methyltransferase, an mRNA cap methylase (1998), Biochem. Biophys. Res. Commun., 251, 27-34.
[Yokoska 2000] Yokoska, J.i.; Tsukamoto, T.; Miura, K.i.; Shiokawa, K.; Mizumoto, K. Cloning and characterization of mRNA capping enzyme and mRNA (guanine-7-)-methyltransferase cDNAs from Xenopus laevis (2000), Biochem. Biophys. Res. Commun., 268, 617-624.
[Wen 2000] Wen, Y.; Shatkin, A.J. Cap methyltransferase selective binding and methylation of GpppG-RNA are stimulated by importin-alpha (2000), Genes Dev., 14, 2944-2949.
[Mao 1996] Mao, X.; Shuman, S. Vaccinia virus mRNA (guanine-7-)methyltransferase: mutational effects on cap methylation and AdoHcy-dependent photo-crosslinking of the cap to the methyl acceptor site (1996), Biochemistry, 35, 6900-6910.
[Li 2001] Li, Y.I.; Chen, Y.J.; Hsu, Y.H.; Meng, M. Characterization of the Adomet-dependent guanylyltransferase activity that is associated with the N terminus of bamboo mosaic virus replicase (2001), J. Virol., 75, 782-788.
[Fabrega 2004] Fabrega, C.; Hausmann, S.; Shen, V.; Shuman, S.; Lima, C.D. Structure and mechanism of mRNA cap (guanine-N7) methyltransferase (2004), Mol. Cell, 13, 77-89.
[Shafer 2005] Shafer, B.; Chu, C.; Shatkin, A.J. Human mRNA cap methyltransferase: alternative nuclear localization signal motifs ensure nuclear localization required for viability (2005), Mol. Cell. Biol., 25, 2644-2649.
[Hausmann 2005] Hausmann, S.; Zheng, S.; Fabrega, C.; Schneller, S.W.; Lima, C.D.; Shuman, S. Encephalitozoon cuniculi mRNA cap (guanine N-7) methyltransferase: methyl acceptor specificity, inhibition BY S-adenosylmethionine analogs, and structure-guided mutational analysis (2005), J. Biol. Chem., 280, 20404-20412.
[Zheng 2006] Zheng, S.; Hausmann, S.; Liu, Q.; Ghosh, A.; Schwer, B.; Lima, C.D.; Shuman, S. Mutational analysis of Encephalitozoon cuniculi mRNA cap (guanine-N7) methyltransferase, structure of the enzyme bound to sinefungin, and evidence that cap methyltransferase is the target of sinefungins antifungal activity (2006), J. Biol. Chem., 281, 35904-35913.
[Peyrane 2007] Peyrane, F.; Selisko, B.; Decroly, E.; Vasseur, J.J.; Benarroch, D.; Canard, B.; Alvarez, K. High-yield production of short GpppA- and 7MeGpppA-capped RNAs and HPLC-monitoring of methyltransfer reactions at the guanine-N7 and adenosine-2O positions (2007), Nucleic Acids Res., 35, e26.
[Hall 2006] Hall, M.P.; Ho, C.K. Characterization of a Trypanosoma brucei RNA cap (guanine N-7) methyltransferase (2006), RNA, 12, 488-497.
[Schwer 2006] Schwer, B.; Shuman, S. Genetic analysis of poxvirus mRNA cap methyltransferase: suppression of conditional mutations in the stimulatory D12 subunit by second-site mutations in the catalytic D1 subunit (2006), Virology, 352, 145-156.
[Zheng 2008a] Zheng, S.; Shuman, S. Mutational analysis of vaccinia virus mRNA cap (guanine-N7) methyltransferase reveals essential contributions of the N-terminal peptide that closes over the active site (2008), RNA, 14, 2297-2304.
[Milani 2009] Milani, M.; Mastrangelo, E.; Bollati, M.; Selisko, B.; Decroly, E.; Bouvet, M.; Canard, B.; Bolognesi, M. Flaviviral methyltransferase/RNA interaction: structural basis for enzyme inhibition (2009), Antiviral Res., 83, 28-34.
[Selisko 2010] Selisko, B.; Peyrane, F.F.; Canard, B.; Alvarez, K.; Decroly, E. Biochemical characterization of the (nucleoside-2'O)-methyltransferase activity of dengue virus protein NS5 using purified capped RNA oligonucleotides (7Me)GpppAC(n) and GpppAC(n) (2010), J. Gen. Virol., 91, 112-121.
[Dong 2008] Dong, H.; Ren, S.; Zhang, B.; Zhou, Y.; Puig-Basagoiti, F.; Li, H.; Shi, P.Y. West Nile virus methyltransferase catalyzes two methylations of the viral RNA cap through a substrate-repositioning mechanism (2008), J. Virol., 82, 4295-4307.
[Cowling 2009] Cowling, V.H. Enhanced mRNA cap methylation increases cyclin D1 expression and promotes cell transformation (2009), Oncogene, 29, 930-936.
[Chen 2009] Chen, Y.; Cai, H.; Pan, J.; Xiang, N.; Tien, P.; Ahola, T.; Guo, D. Functional screen reveals SARS coronavirus nonstructural protein nsp14 as a novel cap N7 methyltransferase (2009), Proc. Natl. Acad. Sci. USA, 106, 3484-3489.
[Zheng 2008b] Zheng, S.; Shuman, S. Structure-function analysis of vaccinia virus mRNA cap (guanine-N7) methyltransferase (2008), RNA, 14, 696-705.
[Chung 2010] Chung, K.Y.; Dong, H.; Chao, A.T.; Shi, P.Y.; Lescar, J.; Lim, S.P. Higher catalytic efficiency of N-7-methylation is responsible for processive N-7 and 2-O methyltransferase activity in dengue virus (2010), Virology, 402, 52-60.
[Dong 2010] Dong, H.; Chang, D.C.; Xie, X.; Toh, Y.X.; Chung, K.Y.; Zou, G.; Lescar, J.; Lim, S.P.; Shi, P.Y. Biochemical and genetic characterization of dengue virus methyltransferase (2010), Virology, 405, 568-578.
[Zhang 2010] Zhang, X.; Wei, Y.; Ma, Y.; Hu, S.; Li, J. Identification of aromatic amino acid residues in conserved region VI of the large polymerase of vesicular stomatitis virus is essential for both guanine-N-7 and ribose 2-O methyltransferases (2010), Virology, 408, 241-252.
[Sun 2014] Sun, Y.; Wang, Z.; Tao, J.; Wang, Y; Wu, A; Yang, Z.; Wang, K.; Shi, L.; Chen, Y.; Guo, D. Yeast-based assays for the high-throughput screening of inhibitors of coronavirus RNA cap guanine-N7-methyltransferase (2014), Antiviral Res., 104, 156-164.
[Chen 2013] Chen, Y.; Tao, J.; Sun, Y.; Wu, A.; Su, C.; Gao, G.; Cai, H.; Qiu, S., Wu, Y.; Ahola, T., Guo, D. Structure-function analysis of severe acute respiratory syndrome coronavirus RNA cap guanine-N7-methyltransferase (2013), J. Virol., 87, 6296-6305.
[Thillier 2012] Thillier, Y.; Decroly, E.; Morvan, F.; Canard, B.; Vasseur, J.J.; Debart, F. Synthesis of 5' cap-0 and cap-1 RNAs using solid-phase chemistry coupled with enzymatic methylation by human (guanine-N7)-methyl transferase (2012), RNA, 18, 856-868.
[Aouadi 2017] Aouadi, W.; Eydoux, C.; Coutard, B.; Martin, B.; Debart, F.; Vasseur, J.J.; Contreras, J.M.; Morice, C.; Querat, G.; Jung, M.L.; Canard, B.; Guillemot, J.C.; Decroly, E. Toward the identification of viral cap-methyltransferase inhibitors by fluorescence screening assay (2017), Antiviral Res., 144, 330-339 .
[Case 2016] Case, J.B.; Ashbrook, A.W.; Dermody, T.S.; Denison, M.R. Mutagenesis of S-adenosyl-L-methionine-binding residues in coronavirus nsp14 N7-methyltransferase demonstrates differing requirements for genome translation and resistance to innate immunity (2016), J. Virol., 90, 7248-7256 .
[Trotman 2017] Trotman, J.B.; Giltmier, A.J.; Mukherjee, C.; Schoenberg, D.R. RNA guanine-7 methyltransferase catalyzes the methylation of cytoplasmically recapped RNAs (2017), Nucleic Acids Res., 45, 10726-10739 .
[Martin 2018] Martin, B.; Coutard, B.; Guez, T.; Paesen, G.C.; Canard, B.; Debart, F.; Vasseur, J.J.; Grimes, J.M.; Decroly, E. The methyltransferase domain of the Sudan ebolavirus L protein specifically targets internal adenosines of RNA substrates, in addition to the cap structure (2018), Nucleic Acids Res., 46, 7902-7912 .
[Bueren-Calabuig 2019] Bueren-Calabuig, J.A.; G Bage, M.; Cowling, V.H.; Pisliakov, A.V. Mechanism of allosteric activation of human mRNA cap methyltransferase (RNMT) by RAM insights from accelerated molecular dynamics simulations (2019), Nucleic Acids Res., 47, 8675-8692 .
[Dunn 2019] Dunn, S.; Lombardi, O.; Lukoszek, R.; Cowling, V.H. Oncogenic PIK3CA mutations increase dependency on the mRNA cap methyltransferase, RNMT, in breast cancer cells (2019), Open Biology, 9, 190052 .
[Kaur 2018] Kaur, R.; Mudgal, R.; Narwal, M.; Tomar, S. Development of an ELISA assay for screening inhibitors against divalent metal ion dependent alphavirus capping enzyme (2018), Virus Res., 256, 209-218 .